Pathway: acetyl-CoA biosynthesis
Organism: Desulfitobacterium hafniense (strain Y51)

Class: Metabolic intermediate biosynthesis

Sub-pathway: acetyl-CoA from acetate
Step 1 of 2: Acetate kinase, gene ackA (DSY2668), UniProt Q24U35, EC 2.7.2.1
  acetate + ATP = acetyl phosphate + ADP [RHEA:11352]
  Cofactors: Mg(2+), Mn(2+)
  Location: Cytoplasm
  Evidence for the pathway: by sequence model
